MNXR122878: reaction in the MetaNetX namespace

Reaction: 2-oxoglutaramate + UDP-alpha-D-kanosamine = L-glutamine + UDP-3-oxo-alpha-D-glucose
Mass and charge balanced.
Compounds:
- 2-oxoglutaramate (MNXM1091725; chebi:16769), C5H6NO4, charge -1, SMILES NC(=O)CCC(=O)C(=O)[O-]
- UDP-alpha-D-kanosamine (MNXM5979; chebi:71964), C15H24N3O16P2, charge -1, SMILES [NH3+][C@@H]1[C@@H](O)[C@@H](OP(=O)([O-])OP(=O)([O-])OC[C@H]2O[C@@H](N3C=CC(=O)NC3=O)[C@H](O)[C@@H]2O)O[C@H](CO)[C@H]1O
- L-glutamine (MNXM37; chebi:58359), C5H10N2O3, charge 0, SMILES NC(=O)CC[C@H]([NH3+])C(=O)[O-]
- UDP-3-oxo-alpha-D-glucose (MNXM731131; chebi:71965), C15H20N2O17P2, charge -2, SMILES O=C1C=CN([C@@H]2O[C@H](COP(=O)([O-])OP(=O)([O-])O[C@H]3O[C@H](CO)[C@@H](O)C(=O)[C@H]3O)[C@@H](O)[C@H]2O)C(=O)N1
EC numbers: 2.6.1.M10

The same reaction in each source database:
- MetaCyc RXN-9579: UDP-alpha-D-kanosamine + 2-oxoglutaramate <=> UDP-3-dehydro-alpha-D-glucose + L-glutamine
- Rhea 35775: UDP-3-oxo-alpha-D-glucose + L-glutamine = UDP-alpha-D-kanosamine + 2-oxoglutaramate
- ModelSEED rxn43236: L-Glutamine + UDP-3-ketoglucose = 2-Oxoglutaramate + UDP-kanosamine
